Organism: Methanosarcina mazei (strain ATCC BAA-159 / DSM 3647 / Goe1 / Go1 / JCM 11833 / OCM 88) (Methanosarcina frisia)

Sub-pathway: UDP from UMP (UMPK route)
Step 1 of 1: Uridylate kinase, gene pyrH (MM_1611), UniProt P59010, EC 2.7.4.22
  UMP + ATP = UDP + ADP [RHEA:24400]
  Regulation: Inhibited by UTP.
  Location: Cytoplasm
  Evidence for the pathway: by sequence model

Sub-pathway: CTP from UDP
Step 2 of 2: CTP synthase, gene pyrG (MM_0118), UniProt Q8Q0L8, EC 6.3.4.2
  UTP + L-glutamine + ATP + H2O = CTP + L-glutamate + ADP + phosphate + 2 H(+) [RHEA:26426]
  L-glutamine + H2O = L-glutamate + NH4(+) [RHEA:15889]
  UTP + NH4(+) + ATP = CTP + ADP + phosphate + 2 H(+) [RHEA:16597]
  Regulation: Allosterically activated by GTP, when glutamine is the substrate; GTP has no effect on the reaction when ammonia is the substrate. The allosteric effector GTP functions by stabilizing the protein conformation that binds the tetrahedral intermediate(s) formed during glutamine hydrolysis. Inhibited by the product CTP, via allosteric rather than competitive inhibition.
  Evidence for the pathway: by sequence model

Pathway: CTP biosynthesis via de novo pathway (pyrimidine metabolism) in Methanosarcina mazei (strain ATCC BAA-159 / DSM 3647 / Goe1 / Go1 / JCM 11833 / OCM 88) (Methanosarcina frisia).
